# ZBTB46
Organism: Homo sapiens
Identifier: Q86UZ6
Protein name: Zinc finger and BTB domain-containing protein 46

Regulation collected from pathway and interaction resources:
1. AR (Androgen receptor) represses transcription of ZBTB46 [SIGNOR; PMID 30962287]

Intercellular roles and location: intracellular